EC 6.3.1.5: NAD+ synthase (BRENDA) (part 1 of 2)
Reaction: ATP + deamido-NAD+ + NH3 = AMP + diphosphate + NAD+
Class: Ligases > Forming carbon-nitrogen bonds > Acid—ammonia (or amine) ligases (amide synthases)
Synonyms: NAD+ synthetase, Synthetase, nicotinamide adenine dinucleotide, NAD synthetase, Nicotinamide adenine dinucleotide synthetase, Diphosphopyridine nucleotide synthetase, NAD synthase, NADS, ammonia-specific NAD synthetase, NH3-dependent NAD+ synthetase, NadE, ammonia-dependent NADS, ammonia-dependent nicotinamide adenine dinucleotide synthetase, ammonia-specific NAD synthase, Qns1, mj_NADS, MJ1352, draNADS
BRENDA pathways: NAD metabolism
KEGG pathways: Nicotinate and nicotinamide metabolism
MetaCyc pathways: NAD biosynthesis from 2-amino-3-carboxymuconate semialdehyde; NAD de novo biosynthesis I; NAD de novo biosynthesis III; NAD de novo biosynthesis IV (anaerobic); NAD salvage (plants); NAD salvage pathway I (PNC VI cycle); NAD salvage pathway II (PNC IV cycle); NAD salvage pathway V (PNC V cycle)

Hughes, K.T.; Baldomero, M.O.; Roth, J.R. Structural gene for NAD synthetase in Salmonella typhimurium (1988), J. Bacteriol., 170, 2113-2120.
Organisms: Salmonella enterica subsp. enterica serovar Typhimurium
Protein: wild-type and mutant strains which are defective in NAD synthetase
Natural substrates and products: ATP + deamido-NAD+ + NH3 -> ? (last step in the metabolic pathway for the biosynthesis of NAD+)
Substrates and products: ATP + deamido-NAD+ + L-Gln -> AMP + diphosphate + NAD+ + Glu; ATP + deamido-NAD+ + NH3 -> AMP + diphosphate + NAD+ (NH3 is the preferred nitrogen donor)
Subunits: multimeric enzyme of at least two subunits

Zalkin, H. NAD synthetase (1985), Methods Enzymol., 113, 297-302.
Organisms: Escherichia coli
Natural substrates and products: ATP + deamido-NAD+ + NH3 -> ?
Substrates and products: ATP + deamido-NAD+ + NH3 -> AMP + diphosphate + NAD+ (NH3 is the preferred nitrogen donor)
Inhibitors (-): Decoyinine; Psicofuranine (i.e. 9-D-psicofuranosyl-6-aminopurine, each substrate provides some protection)
KM: 0.065 mM for NH3; 0.11 mM for deamido-NAD+; 0.2 mM for ATP; 5 mM for Gln
Specific activity: 6.9 µmol/min/mg

Lambrecht, R.H.D.; Slegers, G.; Claeys, A.; Vuye, A. Purification and immobilization of NAD+ synthetase from Escherichia coli (1985), Enzyme Microb. Technol., 7, 493-498.
Organisms: Escherichia coli
Substrates and products: ATP + deamido-NAD+ + NH3 -> AMP + diphosphate + NAD+ (NH3 is the preferred nitrogen donor)
Specific activity: 0.503 µmol/min/mg
Application: pharmacology (preparation of isotopically labelled [13N]NAD+, a radiopharmaceutical designed for positron emission tomography, by the NAD+ synthetase immobilized on porous glass beads)

Spencer, R.L.; Preiss, J. Biosynthesis of diphosphopyridine nucleotide. The purification and the properties of diphosphopyridine nucleotide synthetase from Escherichia coli (1967), J. Biol. Chem., 242, 385-392.
Organisms: Escherichia coli, Escherichia coli B / ATCC 11303
Substrates and products: ATP + deamido-NAD+ + Asp -> AMP + diphosphate + NAD+ + oxaloacetate (slightly active as nitrogen donor) [Escherichia coli, Escherichia coli B / ATCC 11303]; ATP + deamido-NAD+ + Glu -> AMP + diphosphate + NAD+ + 2-oxoglutarate (slightly active as nitrogen donor) [Escherichia coli, Escherichia coli B / ATCC 11303]; ATP + deamido-NAD+ + L-Gln -> AMP + diphosphate + NAD+ + Glu [Escherichia coli, Escherichia coli B / ATCC 11303]; ATP + deamido-NAD+ + NH3 -> AMP + diphosphate + NAD+ (NH3 is the preferred nitrogen donor) [Escherichia coli, Escherichia coli B / ATCC 11303]; dATP + deamido-NAD+ + NH3 -> dAMP + diphosphate + NAD+ (20% of the activity relative to ATP) [Escherichia coli, Escherichia coli B / ATCC 11303]
Metals and ions: Mg2+ (can satisfy the metal ion requirement, Mn2+ is more effective than Mg2+ at low concentrations, at high concentrations Mn2+ markedly inhibits, but Mg2+ does not) [Escherichia coli]; Mn2+ (can satisfy the metal ion requirement, Mn2+ is more effective than Mg2+ at low concentrations, at high concentrations Mn2+ markedly inhibits, but Mg2+ does not) [Escherichia coli]
Inhibitors (-): adenosine [Escherichia coli]; Decoyinine [Escherichia coli]; Mn2+ (can satisfy the metal ion requirement at low concentrations, at high concentrations Mn2+ markedly inhibits) [Escherichia coli]; Psicofuranine (i.e. 9-D-psicofuranosyl-6-aminopurine, each substrate provides some protection) [Escherichia coli]
KM: 0.065 mM for NH3 [Escherichia coli]; 16 mM for L-Gln [Escherichia coli]
Specific activity: 6.9 µmol/min/mg [Escherichia coli]
pH optimum: 8.4-8.6 [Escherichia coli]

Rizzi, M.; Nessi, C.; Bolognesi, M.; Coda, A.; Galizzi, A. Crystallization of NAD+ synthetase from Bacillus subtilis (1996), Proteins Struct. Funct. Genet., 26, 236-238.
Organisms: Bacillus subtilis
Natural substrates and products: ATP + deamido-NAD+ + NH3 -> ?
Substrates and products: ATP + deamido-NAD+ + L-Gln -> AMP + diphosphate + NAD+ + Glu (ineffective as amide donor); ATP + deamido-NAD+ + NH3 -> AMP + diphosphate + NAD+
Subunits: x * 60480, calculation from nucleotide sequence
Molecular weight: 60480 Da (x * 60480, calculation from nucleotide sequence)
Cloning: overexpression in Escherichia coli

Nessi, C.; Albertini, A.M.; Speranza, M.L.; Galizzi, A. The outB gene of Bacillus subtilis codes for NAD synthetase (1995), J. Biol. Chem., 17, 6181-6185.
Organisms: Bacillus subtilis
Protein: wild-type and mutant enzyme
Natural substrates and products: ATP + deamido-NAD+ + NH3 -> ? (last step in the metabolic pathway for the biosynthesis of NAD+)
Substrates and products: ATP + deamido-NAD+ + NH3 -> AMP + diphosphate + NAD+
Source tissue: spore (dormant)
Variants: mutant enzyme with a lower temperature optimum and a non-hyperbolic kinetic versus NH4+
Subunits: dimer (2 * 30240)
Molecular weight: 30240 Da (2 * 30240)
Thermal stability: 100 °C (half-life: 13 min)

Willison, J.C.; Tissot, G. The Escherichia coli efg gene and the Rhodobacter capsulatus adgA gene code for NH3-dependent NAD synthetase (1994), J. Bacteriol., 176, 3400-3402.
Organisms: Escherichia coli, Rhodobacter capsulatus
Substrates and products: ATP + deamido-NAD+ + NH3 -> AMP + diphosphate + NAD+ [Escherichia coli]

Rizzi, M.; Nessi, C.; Mattevi, A.; Coda, A.; Bolognesi, M.; Galizzi, A. Crystal structure of NH3-dependent NAD+ synthetase from Bacillus subtilis (1996), EMBO J., 15, 5125-5134.
Organisms: Bacillus subtilis
Natural substrates and products: ATP + deamido-NAD+ + NH3 -> ? (last step in the metabolic pathway for the biosynthesis of NAD+)
Substrates and products: ATP + deamido-NAD+ + NH3 -> AMP + diphosphate + NAD+
Crystal structure: free enzyme form at 2.6 A resolution and in a complex with ATP at 2.0 A resolution

Devedjiev, Y.; Symersky, J.; Singh, R.; Jedrzejas, M.; Brouillette, C.; Brouillette, W.; Muccio, D.; Chattopadhyay, D.; DeLucas, L. Stabilization of active-site loops in NH3-dependent NAD+ synthetase from Bacillus subtilis (2001), Acta Crystallogr. Sect. D, 57, 806-812.
Organisms: Bacillus subtilis
Reaction and mechanism: ATP + deamido-NAD+ + NH3 = AMP + diphosphate + NAD+ (flexible active site loops of residues 82-7 and 204-225, stabilization of the loop and active site structure, mechanism)
Natural substrates and products: ATP + deamido-NAD+ + NH3 -> AMP + diphosphate + NAD+
Substrates and products: ATP + deamido-NAD+ + NH3 -> AMP + diphosphate + NAD+ (dependent on NH3)
Cofactors: ATP
Metals and ions: Mg2+ (required, binding structure and mechanism, 2 binding sites per molecule of enzyme)
Crystal structure: purified recombinant enzyme, in complex with 4 different substrates: complex I is formed by enzyme and deamido-NAD, complex II is formed by enzyme and ATP, complex III is formed by enzyme, deamido-NAD and ATP, complex is formed by enzyme and substrate analogue alpha,beta-methylene-adenosine triphosphate, crystallization from protein solution: 15 mg/ml protein, 20 mM sodium acetate, pH 5.2, 50 mM MgCl2, 2.5 mM 2-mercaptoethanol, plus equal volume of 0.1 M sodium acetate, pH 5.2, 21-23% PEG 400, 50 mM MgCl2, at room temperature, addition of substrates at different concentrations, formation of complex IV at different pH-values, in the reservoir solution: 50 mM HEPES, pH 7.5, 0.1 M MgCl2, 20-26% PEG 400, 2 mM AMP-CPP, X-ray diffraction structure determination at resolution 1.9-2.3, structure analysis
Cloning: gene OutB, expression in Escherichia coli BL21(DE3)
Purification: recombinant enzyme from Escherichia coli, over 95% purity
Names used: NAD synthase; NAD synthetase; NADS; Nicotinamide adenine dinucleotide synthetase

Symersky, J.; Devedjiev, Y.; Moore, K.; Brouillette, C.; DeLucas, L. NH3-dependent NAD+ synthetase from Bacillus subtilis at 1 A resolution (2002), Acta Crystallogr. Sect. D, 58, 1138-1146.
Organisms: Bacillus subtilis
Protein: nadE (P08164) (purified recombinant enzyme)
Reaction and mechanism: ATP + deamido-NAD+ + NH3 = AMP + diphosphate + NAD+ (mechanism of two-step procedure, reaction intermediate)
Natural substrates and products: ATP + deamido-NAD+ + NH3 -> AMP + diphosphate + NAD+
Cofactors: ATP
Metals and ions: Mg2+ (required)
Crystal structure: purified recombinant enzyme complexed with substrates, vapour diffusion method at 5.2 under earth gravity at pH 5.2, and microseeding under space microgravity, the latter in protein solution containing 15 mg/ml protein, 2.5 mM ATP, 5 mM deamido-NAD+, 50 mM Tris, pH 8.5, 50 mM MgCl2, 25% PEG 400 v/v, 9 days, X-ray diffractio structure determination at 1.0 A resolution and analysis of the crystal structures at pH 5.2 and pH 8.5
Names used: NAD synthase; NAD synthetase; Nicotinamide adenine dinucleotide synthetase

Yamaguchi, F.; Koga, S.; Yoshioka, I.; Takahashi, M.; Sakuraba, H.; Ohshima, T. Stable ammonia-specific NAD synthetase from Bacillus stearothermophilus: purification, characterization, gene cloning, and applications (2002), Biosci. Biotechnol. Biochem., 66, 2052-2059.
Organisms: Geobacillus stearothermophilus, Geobacillus stearothermophilus H-804
Protein: H-804 [Geobacillus stearothermophilus, Geobacillus stearothermophilus H-804]
Natural substrates and products: ATP + deamido-NAD+ + NH3 => AMP + diphosphate + NAD+ [Geobacillus stearothermophilus, Geobacillus stearothermophilus H-804]
Substrates and products: ATP + deamido-NAD+ + NH3 => AMP + diphosphate + NAD+ (specific for NH3, no activity with L-glutamine or other L-amino acids, no activity with urea, uric acid, or creatinine) [Geobacillus stearothermophilus, Geobacillus stearothermophilus H-804]
Cofactors: ATP [Geobacillus stearothermophilus]
Metals and ions: Mg2+ (required, optimal at 3 mM) [Geobacillus stearothermophilus]
KM: 0.91 mM for NH3 (pH 8.5, 37°C) [Geobacillus stearothermophilus]
Specific activity: 1.59 µmol/min/mg (purified native enzyme) [Geobacillus stearothermophilus]
Subunits: dimer (2 * 25000, SDS-PAGE) [Geobacillus stearothermophilus]
Molecular weight: 25000 Da (2 * 25000, SDS-PAGE) [Geobacillus stearothermophilus]; 50000 Da (gel filtration) [Geobacillus stearothermophilus]
pH optimum: 9-10 [Geobacillus stearothermophilus]
Temperature optimum: 60 °C [Geobacillus stearothermophilus]
pI: 5.3 (isoelectric focusing) [Geobacillus stearothermophilus]
Thermal stability: 60 °C (stable at) [Geobacillus stearothermophilus]; 70 °C (40% of the activity at 60°C) [Geobacillus stearothermophilus]
Cloning: DNA and amino acid sequence determination and analysis, functional overexpression in Escherichia coli [Geobacillus stearothermophilus]
Purification: native enzyme to homogeneity [Geobacillus stearothermophilus]
Names used: ammonia-specific NAD synthetase [Geobacillus stearothermophilus]; NAD synthase [Geobacillus stearothermophilus]; NAD synthetase [Geobacillus stearothermophilus]; Nicotinamide adenine dinucleotide synthetase [Geobacillus stearothermophilus]

Veiga-Malta, I.; Duarte, M.; Dinis, M.; Madureira, P.; Ferreira, P.; Videira, A. Identification of NAD+ synthetase from Streptococcus sobrinus as a B-cell-stimulatory protein (2004), J. Bacteriol., 186, 419-426.
Organisms: Streptococcus sobrinus, Streptococcus sobrinus 6715
Natural substrates and products: ATP + deamido-NAD+ + NH3 -> AMP + diphosphate + NAD+ [Streptococcus sobrinus, Streptococcus sobrinus 6715]; enzyme induces lymphocyte polyclonal activation, it stimulates murine B cells after in vitro treatment of spleen cell cultures [Streptococcus sobrinus, Streptococcus sobrinus 6715]
Cofactors: ATP (required) [Streptococcus sobrinus]
Metals and ions: Mg2+ (required) [Streptococcus sobrinus]
Specific activity: 0.49 µmol/min/mg (purified recombinant His-tagged enzyme) [Streptococcus sobrinus]
Localisation: extracellular (secretion) [Streptococcus sobrinus]
Subunits: x * 38000, recombinant His-tagged enzyme, SDS-PAGE [Streptococcus sobrinus]
Molecular weight: 38000 Da (x * 38000, recombinant His-tagged enzyme, SDS-PAGE) [Streptococcus sobrinus]
pH optimum: 8.5 (assay at) [Streptococcus sobrinus]
Temperature optimum: 37 °C [Streptococcus sobrinus]
Thermal stability: 95 °C (10 min, inactivation) [Streptococcus sobrinus]
Cloning: functional expression in Escherichia coli strain M-15 as His-tagged enzyme, secretion to the medium [Streptococcus sobrinus]
Purification: recombinant as His-tagged enzyme from Escherichia coli [Streptococcus sobrinus]
Names used: NAD synthase [Streptococcus sobrinus]; NAD synthetase [Streptococcus sobrinus]; Nicotinamide adenine dinucleotide synthetase [Streptococcus sobrinus]

Hara, N.; Yamada, K.; Terashima, M.; Osago, H.; Shimoyama, M.; Tsuchiya, M. Molecular identification of human glutamine- and ammonia-dependent NAD synthetases. Carbon-nitrogen hydrolase domain confers glutamine dependency (2003), J. Biol. Chem., 278, 10914-10921.
Organisms: Homo sapiens
kcat/KM: the Vmax/KM-value for NADsyn2 with NH3 is 2370fold higher than the Vmax/Km-value for glutamine

Ozment, C.; Barchue, J.; DeLucas, L.J.; Chattopadhyay, D. Structural study of Escherichia coli NAD synthetase: overexpression, purification, crystallization, and preliminary crystallographic analysis (1999), J. Struct. Biol., 127, 279-282.
Organisms: Escherichia coli
Natural substrates and products: ATP + deamido-NAD+ + glutamine -> AMP + diphosphate + glutamate + NAD+; ATP + deamido-NAD+ + NH3 -> AMP + diphosphate + NAD+; 2 possible substrates, NH3 or glutamine, to perform the final step in the Preiss-Handler pathway for NAD+ biosynthesis
Cofactors: ATP
Metals and ions: Mg2+ (required at 1.5 mM)
Inhibitors (-): Mg2+ (slightly inhibiting above 5 mM)
Subunits: x * 35000, recombinant enzyme, SDS-PAGE
Molecular weight: 35000 Da (x * 35000, recombinant enzyme, SDS-PAGE)
pH optimum: 8-8.5
pH range: active in a broad pH range
Crystal structure: 28 mg/ml purified recombinant enzyme, pure or in complex with substrates NAD+ and ATP, hanging-drop vapour diffusion method, 22°C room temperature, protein in 0.01 M HEPES, pH 7.5, 5 mM MgCl2, 3 mM DTT, precipitant solution: 0.1 M HEPES, pH 7.5, 1.5 M lithium sulfate, X-ray diffraction structure determination at 2.0 A resolution, compex structure determination via molecular replacement method
Cloning: overexpression in strain BL21(DE3) as HIs-tagged enzyme
Purification: recombinantly overexpressed enzyme, to homogeneity
Names used: NAD synthase; NAD synthetase; Nicotinamide adenine dinucleotide synthetase

Bellinzoni, M.; De Rossi, E.; Branzoni, M.; Milano, A.; Peverali, F.A.; Rizzi, M.; Riccardi, G. Heterologous expression, purification, and enzymatic activity of Mycobacterium tuberculosis NAD(+) synthetase (2002), Protein Expr. Purif., 25, 547-557.
Organisms: Mycobacterium tuberculosis
Natural substrates and products: ATP + deamido-NAD+ + NH4+ -> AMP + diphosphate + NAD+ + H+
Substrates and products: ATP + deamido-NAD+ + glutamine -> AMP + diphosphate + NAD+ + glutamate
Cofactors: ATP (required)
Metals and ions: Mg2+ (required)
Inhibitors (-): thrombin (enzyme is highly susceptible too proteolytic cleavage)
KM: 0.00052 mM for deamido-NAD+ (pH 8.5, 37°C, recombinant truncated enzyme); 0.00079 mM for ATP (pH 8.5, 37°C, recombinant truncated enzyme); 0.0011 mM for glutamine (pH 8.5, 37°C, recombinant full length enzyme); 0.0013 mM for ATP (pH 8.5, 37°C, recombinant full length enzyme); 0.0016 mM for glutamine (pH 8.5, 37°C, recombinant truncated enzyme); 0.0029 mM for deamido-NAD+ (pH 8.5, 37°C, recombinant full length enzyme); 0.025 mM for NH4+ (pH 8.5, 37°C, recombinant truncated enzyme); 0.027 mM for NH4+ (pH 8.5, 37°C, recombinant full length enzyme)
Specific activity: 0.009 µmol/min/mg (partially purified recombinant His-tagged enzyme expressed in insect cells, substrate NH4+); 0.033 µmol/min/mg (purified recombinant HIs-tagged enzyme expressed in Escherichia coli, substrate glutamine); 0.1 µmol/min/mg (purified recombinant His-tagged enzyme expressed in Escherichia coli, substrate NH4+); 0.67 µmol/min/mg (purified recombinant His-tagged truncated enzyme expressed in Escherichia coli, substrate NH4+)
pH optimum: 8.5 (with substrate NH4+); 8.8 (with substrate glutamine)
Temperature optimum: 37 °C (assay at)
Storage: -20°C, recombinant truncated enzyme, overnight, loss of 59% activity; -70°C, recombinant truncated enzyme, overnight, loss of 30% activity; -80 - 4°C, recombinant full length enzyme, several months; 25°C, recombinant truncated enzyme, stable
Cloning: nadE gene, expression of the enzyme as a His-tagged protein and as a thioredoxin-His6-fusion protein in insect cells of Thrichoplusia ni BTI-TN-5B1-4 via baculovirus infection, for large scale production, and in Escherichia coli
Purification: recombinant His-tagged enzyme and recombinant thioredoxin-His6-fusion protein from Escherichia coli and insect cells, the His-tag is cleaved off afterwards
Names used: NAD synthase; NAD synthetase; Nicotinamide adenine dinucleotide synthetase

Rizzi, M.; Bolognesi, M.; Coda, A. A novel deamido-NAD+-binding site revealed by the trapped NAD-adenylate intermediate in the NAD+ synthetase structure (1998), Structure, 6, 1129-1140.
Organisms: Bacillus subtilis
Protein: nadE (P08164)
Reaction and mechanism: ATP + deamido-NAD+ + NH3 = AMP + diphosphate + NAD+ (reaction mechanism, determination of deamido-NAD+-binding site, Asp173 is the key residue in both deprotonation of the primarily bound ammonium ion, and stabilization of the tetrahedral transition-state intermediate)
Natural substrates and products: ATP + deamido-NAD+ + NH3 -> AMP + diphosphate + NAD+ (NAD-adenylate intermediate, key two step reaction in NAD+ biosynthesis)
Substrates and products: ATP + deamido-NAD+ + NH3 -> AMP + diphosphate + NAD+ (NAD-adenylate intermediate, two step reaction)
Cofactors: ATP (binuclear magnesium cluster)
Metals and ions: K+ (required, 2 binding sites near the bound diphosphate at the ATP-binding site, can be substituted by Tl+); Mg2+ (2 Mg2+ ligands per molecule of enzyme); Tl+ (can substitute for K+)
Subunits: dimer (homodimer, crystal structure determination)
Crystal structure: enzyme in complex with ATP, ATP-Tl+, ATP-Mn2+, or NAD-adenylate, hanging-drop vapour diffusion method, 15 mg/ml protein, 5 mM ATP, 20 mM NAD+ in 0.1 M sodium acetate, pH 5.2, 22% PEG 400, and 50 mM MgCl2, thallium acetate, or MnCl2 20°C, 24 h before data collection the crystale are soaked in a cryoprotectant buffer, X-ray diffraction structure determination at 1.3 A resolution, structure analysis and modeling
Names used: NAD synthase; NAD synthetase; Nicotinamide adenine dinucleotide synthetase

Yamaguchi, F.; Etoh, T.; Takahashi, M.; Misaki, H.; Sakuraba, H.; Ohshima, T. A new enzymatic cycling method for ammonia assay using NAD synthetase (2005), Clin. Chim. Acta, 352, 165-173.
Organisms: Geobacillus stearothermophilus
Substrates and products: ATP + deamido-NAD+ + NH4+ -> AMP + diphosphate + NAD+
Application: analysis (the enzyme is used for an enzymatic cycling method for ammonia assay using a system consisting of three enzymes: EC 6.3.1.5, EC 1.1.1.47 and EC 1.6.99.2)

Jauch, R.; Humm, A.; Huber, R.; Wahl, M.C. Structures of Escherichia coli NAD synthetase with substrates and products reveal mechanistic rearrangements (2005), J. Biol. Chem., 280, 15131-15140.
Organisms: Escherichia coli
Crystal structure: crystal structures of the enzyme alone and in complex with natural substrates and with the reaction product NAD+
Names used: ammonia-dependent NADS; ammonia-dependent nicotinamide adenine dinucleotide synthetase

Kang, G.B.; Kim, Y.S.; Im, Y.J.; Rho, S.H.; Lee, J.H.; Eom, S.H. Crystal structure of NH3-dependent NAD+ synthetase from Helicobacter pylori (2005), Proteins, 58, 985-988.
Organisms: Helicobacter pylori
Crystal structure: crystal structures of apo- and complex forms with deamido-NAD+ and ATP to a resolution of 2.3 and 1.7 respectively. Hanging drop vapor diffusion method. Crystals of SeMet-containing NAD+ synthase belong to space group C2 with unit cell dimensions of a = 92.3, b = 47.5, c = 64.0, and beta = 110°. Crystals of NAD+ synthetase complexed with deamido-NAD+ belong to space group P3(1), with unit cell dimensions of a = b = 63.4, c = 125.7 A
Names used: NadE; NH3-dependent NAD+ synthetase

McDonald, H.M.; Pruett, P.S.; Deivanayagam, C.; Protasevich, I.I.; Carson, W.M.; DeLucas, L.J.; Brouillette, W.J.; Brouillette, C.G. Structural adaptation of an interacting non-native C-terminal helical extension revealed in the crystal structure of NAD+ synthetase from Bacillus anthracis (2007), Acta Crystallogr. Sect. D, 63, 891-905.
Organisms: Bacillus anthracis
Protein: nadE (Q81RP3)
Substrates and products: ATP + deamido-NAD+ + NH3 -> AMP + diphosphate + NAD+
Cofactors: ATP
Metals and ions: Mg2+ (required)
KM: 0.152 mM for deamido-NAD+ (in 60 mM EPPS pH 8.5 with 20 mM ammonium chloride, 20 mM potassium chloride, and 10 mM magnesium chloride, at 37°C); 0.289 mM for ATP (in 60 mM EPPS pH 8.5 with 20 mM ammonium chloride, 20 mM potassium chloride, and 10 mM magnesium chloride, at 37°C)
pH optimum: 8
pH range: 8.2-8.7
Crystal structure: hanging drop vapour diffusion method using 8-12% PEG 8000, 0.505 M ammonium sulfate, 6% glycerol, 100 mM magnesium chloride, 0.05% n-octyl-beta-D-glucopyranoside, 100 mM HEPES, pH 7
Cloning: expressed in Escherichia coli BL21(DE3)pLysS cells
Purification: Ni HiTrap column chromatography, and Superdex-200 gel filtration or Superdex-75 gel filtration
Names used: NAD+ synthetase; NADS

Yamaguchi, F.; Ohshima, T.; Sakuraba, H. An enzymatic cycling assay for nicotinic acid adenine dinucleotide phosphate using NAD synthetase (2007), Anal. Biochem., 364, 97-103.
Organisms: Geobacillus stearothermophilus
Substrates and products: ATP + deamido-NAD+ + NH3 => AMP + diphosphate + NAD+
Cofactors: ATP
pH optimum: 7
pH range: 6.5-7.5
Names used: ammonia-specific NAD synthase; NADS

Heuser, F.; Schroer, K.; Luetz, S.; Bringer-Meyer, S.; Sahm, H. Enhancement of the NAD(P)(H) pool in Escherichia coli for biotransformation (2007), Eng. Life Sci., 7, 343-353.
Organisms: Escherichia coli
Substrates and products: ATP + deamido-NAD+ + NH3 -> AMP + diphosphate + NAD+
Cofactors: ATP
Specific activity: 1.5 µmol/min/mg (recombinant enzyme, at 37°C)
Cloning: expressed in Escherichia coli BL21(DE3) cells
Names used: NAD synthetase

Wojcik, M.; Seidle, H.F.; Bieganowski, P.; Brenner, C. Glutamine-dependent NAD+ synthetase. How a two-domain, three-substrate enzyme avoids waste (2006), J. Biol. Chem., 281, 33395-33402.
Organisms: Saccharomyces cerevisiae
Substrates and products: ATP + deamido-NAD+ + NH3 -> AMP + diphosphate + NAD+
Cofactors: ATP
Specific activity: 0.0003 µmol/min/mg (mutant enzyme R112L, at 37°C, with 2 mM ATP, 5 mM MgCl2, 50 mM Tris-HCl, pH 8.0, 56 mM KCl, and 0.2 mg/ml bovine serum albumin); 0.0011 µmol/min/mg (mutant enzyme D593A/F622A, at 37°C, with 2 mM ATP, 5 mM MgCl2, 50 mM Tris-HCl, pH 8.0, 56 mM KCl, and 0.2 mg/ml bovine serum albumin); 0.0027 µmol/min/mg (mutant enzyme L604A/L519A, at 37°C, with 2 mM ATP, 5 mM MgCl2, 50 mM Tris-HCl, pH 8.0, 56 mM KCl, and 0.2 mg/ml bovine serum albumin); 0.0033 µmol/min/mg (mutant enzyme Y532A/M621A, at 37°C, with 2 mM ATP, 5 mM MgCl2, 50 mM Tris-HCl, pH 8.0, 56 mM KCl, and 0.2 mg/ml bovine serum albumin); 0.0043 µmol/min/mg (mutant enzyme L604N, at 37°C, with 2 mM ATP, 5 mM MgCl2, 50 mM Tris-HCl, pH 8.0, 56 mM KCl, and 0.2 mg/ml bovine serum albumin); 0.008 µmol/min/mg (mutant enzyme F622A, at 37°C, with 2 mM ATP, 5 mM MgCl2, 50 mM Tris-HCl, pH 8.0, 56 mM KCl, and 0.2 mg/ml bovine serum albumin); 0.0143 µmol/min/mg (mutant enzyme I111A, at 37°C, with 2 mM ATP, 5 mM MgCl2, 50 mM Tris-HCl, pH 8.0, 56 mM KCl, and 0.2 mg/ml bovine serum albumin); 0.015 µmol/min/mg (mutant enzyme R112S, at 37°C, with 2 mM ATP, 5 mM MgCl2, 50 mM Tris-HCl, pH 8.0, 56 mM KCl, and 0.2 mg/ml bovine serum albumin); 0.0485 µmol/min/mg (mutant enzyme Y601A, at 37°C, with 2 mM ATP, 5 mM MgCl2, 50 mM Tris-HCl, pH 8.0, 56 mM KCl, and 0.2 mg/ml bovine serum albumin); 0.152 µmol/min/mg (mutant enzyme D593A, at 37°C, with 2 mM ATP, 5 mM MgCl2, 50 mM Tris-HCl, pH 8.0, 56 mM KCl, and 0.2 mg/ml bovine serum albumin); 0.183 µmol/min/mg (mutant enzyme L604A, at 37°C, with 2 mM ATP, 5 mM MgCl2, 50 mM Tris-HCl, pH 8.0, 56 mM KCl, and 0.2 mg/ml bovine serum albumin); 0.25 µmol/min/mg (mutant enzyme M621A, at 37°C, with 2 mM ATP, 5 mM MgCl2, 50 mM Tris-HCl, pH 8.0, 56 mM KCl, and 0.2 mg/ml bovine serum albumin); 0.631 µmol/min/mg (mutant enzyme E177A, at 37°C, with 2 mM ATP, 5 mM MgCl2, 50 mM Tris-HCl, pH 8.0, 56 mM KCl, and 0.2 mg/ml bovine serum albumin); 0.741 µmol/min/mg (wild type enzyme, at 37°C, with 2 mM ATP, 5 mM MgCl2, 50 mM Tris-HCl, pH 8.0, 56 mM KCl, and 0.2 mg/ml bovine serum albumin)
Variants: D593A (poor synthetase activity); D593A/F622A (synthetase dead); E177A (poor synthetase activity); F622A (poor synthetase activity); I111A (poor synthetase activity); L529A/L604A (poor synthetase activity); L604A (poor synthetase activity); L604N (poor synthetase activity); M621A (synthetase mutant that depresses all activities); R112L (poor synthetase activity that inhibit substrate synergism); R112S (poor synthetase activity that inhibit substrate synergism); Y532A/Y601A (synthetase dead); Y601A (poor synthetase activity); Y601A/M621A (synthetase dead)
Cloning: expressed in Escherichia coli
Names used: NH3-dependent NAD+ synthetase; Qns1 (couples a glutamine amidotransferase domain to a second active site that requires ammonia as a reactant)

Stockman, B.J.; Lodovice, I.J.; Fisher, D.A.; McColl, A.S.; Xie, Z. A nuclear magnetic resonance-based functional assay for nicotinamide adenine dinucleotide synthetase (2007), J. Biomol. Screen., 12, 457-463.
Organisms: Staphylococcus aureus, Staphylococcus aureus NCTC 8325
Protein: strain 8325-4 [Staphylococcus aureus, Staphylococcus aureus NCTC 8325]
Substrates and products: ATP + deamido-NAD+ + NH3 -> AMP + diphosphate + NAD+ [Staphylococcus aureus, Staphylococcus aureus NCTC 8325]
Cofactors: ATP [Staphylococcus aureus]
KM: 0.03 mM for deamido-NAD+ (in 60 mM Tris-HCl pH 8.0, 10 mM NH4Cl, 10 mM MgCl2, 10 mM KCl) [Staphylococcus aureus]; 0.2 mM for ATP (in 60 mM Tris-HCl pH 8.0, 10 mM NH4Cl, 10 mM MgCl2, 10 mM KCl) [Staphylococcus aureus]
Cloning: expressed in Escherichia coli BL21 (DE3) cells [Staphylococcus aureus]
Purification: Ni-NTA Superflow resin chromatography [Staphylococcus aureus]
Names used: NAD synthetase [Staphylococcus aureus]; NadE [Staphylococcus aureus]

Velu, S.E.; Mou, L.; Luan, C.H.; Yang, Z.W.; DeLucas, L.J.; Brouillette, C.G.; Brouillette, W.J. Antibacterial nicotinamide adenine dinucleotide synthetase inhibitors: amide- and ether-linked tethered dimers with alpha-amino acid end groups (2007), J. Med. Chem., 50, 2612-2621.
Organisms: Bacillus subtilis
Substrates and products: ATP + deamido-NAD+ + NH3 -> AMP + diphosphate + NAD+
Cofactors: ATP
Inhibitors (-): 1-(4-benzyloxyphenoxy)-8-(2-guanidino-2-phenyl-1-ethyloxy)-octane; 1-(4-benzyloxyphenoxy)-8-(2-guanidino-3-phenyl-1-propyloxy)-octane; 1-(4-benzyloxyphenoxy)-8-(2-N,N,N-trimethylammonium-2-phenyl-1-ethyloxy)octane; 1-(4-benzyloxyphenoxy)-8-(2-N,N,N-trimethylammonium-3-phenyl-1-propyloxy)octane; 8-(4-benzyloxyphenoxy)-1-octyl 2-(N,N,N-trimethylammonium)-3-(1H-indol-3-yl)propionate; 8-(4-benzyloxyphenoxy)-1-octyl 2-(N,N,N-trimethylammonium)-3-(4-hydroxyphenyl)propionate; 8-(4-benzyloxyphenoxy)-1-octyl 2-(N,N,N-trimethylammonium)-3-phenylpropionate; ampicillin; Ciprofloxacin; clotrimazole; doxycycline; Methicillin; clotrimazole does not inhibit in the presence of 0.01% Triton X-100; N-[8-(4-benzyloxyphenoxy)-1-octyl]-2-(N,N,N-trimethylammonium)-2-phenylacetamide; N-[8-(4-benzyloxyphenoxy)-1-octyl]-2-(N,N,N-trimethylammonium)-3-phenylpropionamide; N-[8-(4-benzyloxyphenoxy)-1-octyl]-2-guanidino-2-phenylacetamide; N-[8-(4-benzyloxyphenoxy)-1-octyl]-2-guanidino-3-phenylpropionamide; Rifampin
IC50: 0.011 mM for 1-(4-benzyloxyphenoxy)-8-(2-guanidino-3-phenyl-1-propyloxy)-octane (in 58.5 mM HEPPS buffer, 18.5 mM NH4Cl, 19.5 mM KCl, 9.75 mM MgCl2, 1% (v/v) EtOH, at pH 8.5); 0.011 mM for 1-(4-benzyloxyphenoxy)-8-(2-guanidino-2-phenyl-1-ethyloxy)-octane (in 58.5 mM HEPPS buffer, 18.5 mM NH4Cl, 19.5 mM KCl, 9.75 mM MgCl2, 1% (v/v) EtOH, at pH 8.5); 0.012 mM for N-[8-(4-benzyloxyphenoxy)-1-octyl]-2-guanidino-3-phenylpropionamide (in 58.5 mM HEPPS buffer, 18.5 mM NH4Cl, 19.5 mM KCl, 9.75 mM MgCl2, 1% (v/v) EtOH, at pH 8.5); 0.019 mM for 8-(4-benzyloxyphenoxy)-1-octyl 2-(N,N,N-trimethylammonium)-3-(1H-indol-3-yl)propionate (in 58.5 mM HEPPS buffer, 18.5 mM NH4Cl, 19.5 mM KCl, 9.75 mM MgCl2, 1% (v/v) EtOH, at pH 8.5); 0.019 mM for N-[8-(4-benzyloxyphenoxy)-1-octyl]-2-guanidino-2-phenylacetamide (in 58.5 mM HEPPS buffer, 18.5 mM NH4Cl, 19.5 mM KCl, 9.75 mM MgCl2, 1% (v/v) EtOH, at pH 8.5); 0.021 mM for 1-(4-benzyloxyphenoxy)-8-(2-N,N,N-trimethylammonium-3-phenyl-1-propyloxy)octane (in 58.5 mM HEPPS buffer, 18.5 mM NH4Cl, 19.5 mM KCl, 9.75 mM MgCl2, 1% (v/v) EtOH, at pH 8.5); 0.037 mM for 8-(4-benzyloxyphenoxy)-1-octyl 2-(N,N,N-trimethylammonium)-3-phenylpropionate (in 58.5 mM HEPPS buffer, 18.5 mM NH4Cl, 19.5 mM KCl, 9.75 mM MgCl2, 1% (v/v) EtOH, at pH 8.5, in the presence of 0.01% Triton X-100); 0.038 mM for 1-(4-benzyloxyphenoxy)-8-(2-N,N,N-trimethylammonium-2-phenyl-1-ethyloxy)octane (in 58.5 mM HEPPS buffer, 18.5 mM NH4Cl, 19.5 mM KCl, 9.75 mM MgCl2, 1% (v/v) EtOH, at pH 8.5); 0.04 mM for N-[8-(4-benzyloxyphenoxy)-1-octyl]-2-(N,N,N-trimethylammonium)-3-phenylpropionamide (in 58.5 mM HEPPS buffer, 18.5 mM NH4Cl, 19.5 mM KCl, 9.75 mM MgCl2, 1% (v/v) EtOH, at pH 8.5); 0.045 mM for N-[8-(4-benzyloxyphenoxy)-1-octyl]-2-(N,N,N-trimethylammonium)-2-phenylacetamide (in 58.5 mM HEPPS buffer, 18.5 mM NH4Cl, 19.5 mM KCl, 9.75 mM MgCl2, 1% (v/v) EtOH, at pH 8.5); 0.053 mM for 8-(4-benzyloxyphenoxy)-1-octyl 2-(N,N,N-trimethylammonium)-3-(4-hydroxyphenyl)propionate (in 58.5 mM HEPPS buffer, 18.5 mM NH4Cl, 19.5 mM KCl, 9.75 mM MgCl2, 1% (v/v) EtOH, at pH 8.5); 0.22 mM for 8-(4-benzyloxyphenoxy)-1-octyl 2-(N,N,N-trimethylammonium)-3-phenylpropionate (in 58.5 mM HEPPS buffer, 18.5 mM NH4Cl, 19.5 mM KCl, 9.75 mM MgCl2, 1% (v/v) EtOH, at pH 8.5)
Organic solvents: Triton X-100 (inhibitory effects toward the enzyme are decreased in the presence of Triton X-100)
Names used: NAD synthetase

Muratsubaki, H.; Enomoto, K.; Soejima, A.; Satake, K. An enzyme cycling method for measurement of allantoin in human serum (2008), Anal. Biochem., 378, 65-70.
Organisms: Geobacillus stearothermophilus
Protein: commercial preparation
Application: analysis (method for measurement of allantoin in human serum. Serum allantoin is converted to allantoate by the action of allantoinase,and endogenous ammonia is simultaneously removed by the action of glutamine synthetase II. In the second step, L-methionine sulfoximine is used to inhibit glutamine synthetase II, and ammonia is liberated from allantoate by the activity of allantoate amidohydrolase. The ammonia is then converted to NAD by NAD synthetase. Subsequent action of glucose dehydrogenase and diaphorase acts to cycle the formed NAD between its oxidized and reduced forms, resulting in the production of WST-1 formazan, which is monitored at 450 nm. The assay standard curve is linear from 0 to 70 microM allantoin)